TXNRD1: pathway-derived functional interactions
Reactome functional interaction network. Organism: Homo sapiens.

- TXNRD1 acts on [activation] CD9, HBEGF.
- TXNRD1 acts on [catalysis] TXN.
- TXNRD1 is acted on by [expression control] HDAC2, NR3C1, POU2F1.
- TXNRD1 is functionally linked, without direction, to [same reaction] HSP90AA1, HSP90AB1.